Caption: Growth factor stimulation activates a number of different intercellular signaling pathways that intersect to control cell fate outcomes like proliferation and apoptosis. For example, activation of Cyclin D/Cdk4 kinase complexes result in phosphorylation of Retinoblastoma (Rb) releasing it from E2F1 transcription factor repression. E2F1 is then free to transcriptionally activate genes that promote proliferation and apoptosis. Cells are at least partially able to distinguish ‘normal’ from oncogenic stimulated growth through the activation of the PI3K/Akt signaling pathway which can inhibit the activation of pro-apoptotic target genes and apoptosis by E2F1. Cells with PI3K blocked apoptosis are then capable of completing normal proliferation without apoptotic interference.
Paper: An E2F1-Dependent Gene Expression Program That Determines the Balance Between Proliferation and Cell Death. Timothy C. Hallstrom, et al. Cancer Cell. 2008 Jan;13(1):11-22. PMC2243238, F6
Pathway figure: An E2F1-Dependent Gene Expression Program That Determines the Balance Between Proliferation and Cell Death
